A drug

Properties
Formula: C17H14ClN3O2S
Exact mass: 359.0495
Mol weight: 359.83

Efficacy
Coccidiostat (for poultry)

Name of this drug: Tiazuril (USAN/INN)
KEGG drug D06131

Cross-references
CAS: 35319-70-1
PubChem: 47207789
ChEBI: 169904
LigandBox: D06131
NIKKAJI: J19.682G
